Text mining of the figure suggests these Homo sapiens genes: DDIT3, SDHB, NDUFS6, CKB, NME2, NEDD4

Caption: Possible pathways of apoptosis inhibition by Brucella. VceC triggers ER stress and activates the PEPK metabolic pathway to induce apoptosis; in addition, the activated IRE1 pathway inhibits apoptosis. BspJ interacts with host proteins NME2 and CKB to inhibit apoptosis. BspG interacts with host proteins PCBP1, KMT5C, NDUFS6, PCNA, CIAO2B, and SDHB to inhibit apoptosis. BspF inhibits apoptosis by affecting P53 expression. The outer membrane protein Omp31 inhibits the TNF-α-CytC-Caspase9 mitochondrial apoptotic pathway and the TNF-α-Caspase8-Caspase3 classical apoptotic pathway. Brucella infection leads to increased calcium ion concentration, activation of the E3 ubiquitin ligase Nedd4, promotion of calpain ubiquitination and degradation, and inhibition of the Caspase-3 apoptotic pathway. The outer membrane proteins Omp25 and LPS-O polysaccharide inhibit apoptosis; zinc finger protein A20 is involved in apoptosis but is not the only factor
Paper: Brucella mediates autophagy, inflammation, and apoptosis to escape host killing. Yaqiong Qin, et al. Front Cell Infect Microbiol. 2024;14(NA). PMC11537862, F3
Pathway figure: Possible pathways of apoptosis inhibition by Brucella
